(R)-pantolactone dehydrogenase (flavin)
Rhea reaction RHEA:21004

Enzyme classification: EC 1.1.99.27, (R)-pantolactone dehydrogenase (flavin)
Equation: (R)-pantolactone + A = 2-dehydropantolactone + AH2
Participants:
- (R)-pantolactone: CHEBI:16719; formula C6H10O3, charge 0; SMILES CC1(C)COC(=O)[C@@H]1O
- A [hydrogen acceptor]: CHEBI:13193; formula R, charge 0; SMILES *
- 2-dehydropantolactone: CHEBI:18395; formula C6H8O3, charge 0; SMILES CC1(C)COC(=O)C1=O
- AH2 [hydrogen donor]: CHEBI:17499; formula H2R, charge 0; SMILES [H]*[H]
Reaction SMILES (left to right): CC1(C)COC(=O)[C@@H]1O.*>>CC1(C)COC(=O)C1=O.[H]*[H]
Status: approved, chemically balanced.
Gene Ontology function: GO:0047060 (R)-pantolactone dehydrogenase (flavin) activity
Cross-references: MetaCyc 1.1.99.27-RXN; KEGG R03156

Literature: PMID:1541293
